CLEC3A (Homo sapiens): relations recorded in Comparative Toxicogenomics Database

CLEC3A is affected by Tungsten carbide [PMID 20105288]; aflatoxin B1 [PMID 22100608]; benzo[a]pyrene [PMID 22316170, 27901495]; cadmium atom [PMID 24376830]; carbamazepine [PMID 25979313]; cobalt atom [PMID 20105288].